Automatic matches of the figure's words to Homo sapiens gene names (unchecked): MAPK3, MAPK1, MAPK13, MAPK8, PIK3R5, MAPK10, MAPK14, AKT1, PIK3R6, PIK3CG, MAPK11, PIK3R3, MAPK9, MAPK12, PIK3CB, PIK3CD, PIK3CA, PIK3R4

Caption: Data suggest that 2 ERBB-mediated pathways support colon cancer growth. An EGFR-ERBB3-mediated pathway is proposed to be required for tumorigenesis, while an independent ERBB3-mediated pathway is proposed to support cell survival by preventing apoptosis.
Paper: Tumor-specific apoptosis caused by deletion of the ERBB3 pseudo-kinase in mouse intestinal epithelium. Daekee Lee, et al. J Clin Invest. 2009 Sep 1;119(9):2702-2713. PMC2735918, F8
Pathway figure: Tumor-specific apoptosis caused by deletion of the ERBB3 pseudo-kinase in mouse intestinal epithelium
